Caption: Overlap between networks linked to ovarian cancer and networks targeted by epigallocatechin‐3‐gallate (EGCG). Proteins linked to ovarian cancer are represented as black lines; EGCG‐targeted proteins, as purple lines. (a) Shared networks involved in cell death and survival, cellular growth and proliferation, cellular development, cell morphology, nervous system development and function, organ morphology. (b) Shared networks involved in cellular development, cellular growth and proliferation, protein synthesis, cell cycle, cancer, endocrine system disorders. Data were analyzed through the use of QIAGEN's Ingenuity® Pathway Analysis (IPA®, QIAGEN Redwood City, www.qiagen.com/ingenuity).
Paper: Bioinformatics Analysis on Molecular Mechanism of Green Tea Compound Epigallocatechin‐3‐Gallate Against Ovarian Cancer. S Xinqiang, et al. Clin Transl Sci. 2017 Jul;10(4):302-307. PMC5504484, F3
Pathway figure: Overlap between networks linked to ovarian cancer and networks targeted by epigallocatechin‐3‐gallate (EGCG)
